Organism: Rhodopseudomonas palustris CGA009
Source: RegPrecise 3
Regulator type: Transcription factor
Size: 4 genes in 2 operons
Method: comparative genomics reconstruction; positions are relative to the first gene's start codon

Regulated operons:
Operon PF03594-pdxK
  Site: AAATGGTCTG-(13)-TAATGGAGGG-(6)-CAGGCCACCG at -58 (score 13.4)
  PF03594 (RPA2798): Putative pyridoxine transport protein
  pdxK (RPA2799): Pyridoxal kinase (EC 2.7.1.35)
Operon glyA-PF01168
  Site: AATTGGTTGG-(13)-AAGTGGAAGG-(6)-CAGACCACGC at -128 (score 10.5)
  glyA (RPA2796): Serine hydroxymethyltransferase (EC 2.1.2.1)
  PF01168 (RPA2795): PLP-binding protein involved in PLP homeostasis

Regulon: PdxR regulon
Biological process: Pyridoxine/pyridoxal homeostasis
Regulator family: GntR/MocR
Regulator locus tag: RPA2797
Regulog: PdxR - Rhizobiales
